A KEGG ortholog group

## Functional classification
  KEGG Orthology (KO) > Brite Hierarchies > Protein families: metabolism > Peptidases and inhibitors
  KEGG Orthology (KO) > Brite Hierarchies > Protein families: genetic information processing > Mitochondrial biogenesis
  Enzymes > 3. Hydrolases > 3.4  Acting on peptide bonds (peptidases) > 3.4.21  Serine endopeptidases > 3.4.21.105  rhomboid protease
  Peptidases and inhibitors > Serine peptidases > Family S54: Rhomboid family
  Mitochondrial biogenesis > Mitochondrial quality control factors > Mitochondrial dynamics > Fission and Fusion factors
  Mitochondrial biogenesis > Mitochondrial quality control factors > Mitophagy factors > Parkin-dependent mechanism factors

This ortholog is rhomboid-like protein.
KEGG ortholog K09650
Symbol: PARL, PSARL, PCP1
EC: 3.4.21.105

## Genes in model organisms
  Homo sapiens (human): PARL
  Mus musculus (house mouse): Parl
  Drosophila melanogaster (fruit fly): rho-7
  Caenorhabditis elegans (nematode): rom-5
  Saccharomyces cerevisiae (budding yeast): PCP1
  Rattus norvegicus (rat): Parl
  Danio rerio (zebrafish): parla, parlb
  Schizosaccharomyces pombe (fission yeast): rbd1

## Cross-references
  TC: 9.B.104.1.6

## References
  Pellegrini L et al. PAMP and PARL, two novel putative metalloproteases interacting with the COOH-terminus of Presenilin-1 and -2. J Alzheimers Dis 3:181-190 (2001) doi:10.3233/jad-2001-3203
  Sik A et al. Self-regulated cleavage of the mitochondrial intramembrane-cleaving protease PARL yields Pbeta, a nuclear-targeted peptide. J Biol Chem 279:15323-9 (2004) doi:10.1074/jbc.M313756200
  Jeyaraju DV et al. Phosphorylation and cleavage of presenilin-associated rhomboid-like protein (PARL) promotes changes in mitochondrial morphology. Proc Natl Acad Sci U S A 103:18562-7 (2006) doi:10.1073/pnas.0604983103
